Reaction: L-Serine <=> Ethanolamine + CO2
KEGG reaction R12757

Equation:
L-Serine <=> Ethanolamine + CO2

Compounds:
  CO2 (C00011, CO2)
  L-Serine (C00065, C3H7NO3)
  Ethanolamine (C00189, C2H7NO)

Pathways:
  Glycerophospholipid metabolism (map00564)

Enzymes:
  (EC 4.1.1.-)

Orthologs:
  serine decarboxylase (SDC, K25193): Arabidopsis EMB1075

Comment:
  serine decarboxylase
